Reaction: trans-Hexacos-2-enoyl-CoA (MNXM726927) + H2O2 (MNXM732620) = Hexacosanoyl-CoA (MNXM727223) + O2 (MNXM735438)
Not balanced or not checked.
Compounds:
- trans-Hexacos-2-enoyl-CoA (MNXM726927; seedM:cpd15242)
- H2O2 (MNXM732620; chebi:16240), H2O2, charge 0, SMILES [H]OO[H]
- Hexacosanoyl-CoA (MNXM727223; seedM:cpd15241)
- O2 (MNXM735438; chebi:15379), O2, charge 0, SMILES O=O

The same reaction in each source database:
- ModelSEED: O2 + Hexacosanoyl-CoA = H2O2 + trans-Hexacos-2-enoyl-CoA

Names: acyl-CoA oxidase (hexacanoyl-CoA), peroxisomal; ACOAO9p; acyl-CoA oxidase (hexacanoyl-CoA)

Source identifiers: ModelSEED rxn09474
MetaNetX MNXR124346
